Glycan: (Gal)3 (Glc)1 (GlcNAc)3 (Cer)1
KEGG glycan G00077

[Properties]
* Mass: 1258.2 (Cer)
* Composition: (Gal)3 (Glc)1 (GlcNAc)3 (Cer)1

[Pathways]
* Glycosphingolipid biosynthesis - lacto and neolacto series (map00601)
* Metabolic pathways (map01100)

[Classification]
* Lipids > SP  Sphingolipids > SP05 Neutral glycosphingolipids > SP0505 Galbeta1-4GlcNAcbeta1-3Galbeta1-4Glc- (Neolacto series)

[Cross-references]
* GlyTouCan: G86445DK
* LIPIDMAPS: LMSP0505AN00
* JCGGDB: JCGG-STR007914
